Organism: Homo sapiens
Category: Metabolite Pathway / Drug Action

Reactions and transport
1. Transport: Calcium [Endoplasmic Reticulum] => Calcium [Cytoplasm]; transporter: Inositol 1,4,5-trisphosphate receptor type 1 (ITPR1)
2. Histamine H1 receptor (Homo sapiens)_Gαq (Homo sapiens)_Guanosine diphosphate_Gβγ (Homo sapiens) (HRH1, GNAQ, GNB1, GNG2) => Histamine_Histamine H1 receptor (Homo sapiens) (HRH1) + Guanosine triphosphate_Gαq (Homo sapiens) (GNAQ) + Gβγ (GNB1, GNG2); in Cell Membrane
3. Water + phosphatidylinositol 4,5-bisphosphate => 1,2-diacyl-sn-glycerol + Inositol 1,4,5-trisphosphate; catalysed by 1-phosphatidylinositol 4,5-bisphosphate phosphodiesterase beta-1 (PLCB1); in Cell Membrane

Regulation
[Guanosine triphosphate:Gαq] activates (+) Phospholipase C, beta 1
Histamine activates (+) [Histamine H1 receptor:Gαq:Guanosine diphosphate:Gβγ]
1,2-Diacyl-sn-glycerol activates (+) protein kinase C beta
Inositol 1,4,5-trisphosphate activates (+) Inositol 1,4,5-trisphosphate receptor type 1 (ITPR1)
protein kinase C beta activates (+) Nuclear factor NF-kappa-B p105 subunit (NFKB1)
Calcium activates (+) protein kinase C beta
Thenalidine inhibits (-) [Histamine:Histamine H1 receptor]

Linked pathways
Mast Cells Release Histamine via Histamine

Proteins
Gβ (GNB1, P62873); Protein kinase C beta type (PRKCB, P05771); Inositol 1,4,5-trisphosphate receptor type 1 (ITPR1, Q14643); Guanine nucleotide-binding protein G(q) subunit alpha (GNAQ, P50148); 1-phosphatidylinositol 4,5-bisphosphate phosphodiesterase beta-1 (PLCB1, Q9NQ66); Gγ (GNG2, P59768); Nuclear factor NF-kappa-B p105 subunit (NFKB1, P19838); Histamine H1 receptor (HRH1, P35367)

Metabolites
1,2-diacyl-sn-glycerol; Calcium; Guanosine diphosphate; Guanosine triphosphate; Histamine; Inositol 1,4,5-trisphosphate; Thenalidine; Water; phosphatidylinositol 4,5-bisphosphate

Summary
Thenalidine is a piperidine H1-antihistamine that was withdrawn from Canadian, US, and UK markets in 1963 due to concerns involving neutropenia (DB04826). H1-antihistamines interfere with the agonist action of histamine at the H1 receptor and are administered to attenuate inflammatory process in order to treat conditions such as allergic rhinitis, allergic conjunctivitis, and urticaria. Reducing the activity of the NF-κB immune response transcription factor through the phospholipase C and the phosphatidylinositol (PIP2) signalling pathways also decreases antigen presentation and the expression of pro-inflammatory cytokines, cell adhesion molecules, and chemotactic factors. Furthermore, lowering calcium ion concentration leads to increased mast cell stability which reduces further histamine release. First-generation antihistamines readily cross the blood-brain barrier and cause sedation and other adverse central nervous system (CNS) effects (e.g. nervousness and insomnia). Second-generation antihistamines are more selective for H1-receptors of the peripheral nervous system (PNS) and do not cross the blood-brain barrier. Consequently, these newer drugs elicit fewer adverse drug reactions.

References
PMID 22035879, PMID 7913608, PMID 2174351, PMID 13629433, PMID 11118617, PMID 10760467, PMID 9628581, PMID 27108799, PMID 3095147, PMID 16710414, PMID 10833460, PMID 17974005

Pathway: Thenalidine H1-Antihistamine Action (SMP0062894, PW063852)